# Cardiac phospholamban (PLN, UniProt P26678)

Organism: Homo sapiens
Copies in the complex: 5

## Function
Phospholamban has been postulated to regulate the activity of the calcium pump of cardiac sarcoplasmic reticulum